MNXR118087: very-long-chain enoyl-CoA reductase

Reaction: (7Z,10Z,13Z,16Z,19Z)-docosapentaenoyl-CoA (MNXM1104511) + Acceptor (MNXM8975) = a reduced two electron carrier (MNXM36) + (2E,7Z,10Z,13Z,16Z,19Z)-docosahexaenoyl-CoA (MNXM730934)
Not balanced or not checked.
Compounds:
- (7Z,10Z,13Z,16Z,19Z)-docosapentaenoyl-CoA (MNXM1104511; chebi:73870), C43H64N7O17P3S, charge -4, SMILES CC/C=C\C/C=C\C/C=C\C/C=C\C/C=C\CCCCCC(=O)SCCNC(=O)CCNC(=O)[C@H](O)C(C)(C)COP(=O)([O-])OP(=O)([O-])OC[C@H]1O[C@@H](N2C=NC3=C2N=CN=C3N)[C@H](O)[C@@H]1OP(=O)([O-])[O-]
- Acceptor (MNXM8975; keggC:C00028)
- a reduced two electron carrier (MNXM36; metacycM:Donor-H2), H4*, charge 0, SMILES [H][*]([H])([H])[H]
- (2E,7Z,10Z,13Z,16Z,19Z)-docosahexaenoyl-CoA (MNXM730934; chebi:76461), C43H62N7O17P3S, charge -4, SMILES CC/C=C\C/C=C\C/C=C\C/C=C\C/C=C\CCC/C=C/C(=O)SCCNC(=O)CCNC(=O)[C@H](O)C(C)(C)COP(=O)([O-])OP(=O)([O-])OC[C@H]1O[C@@H](N2C=NC3=C2N=CN=C3N)[C@H](O)[C@@H]1OP(=O)([O-])[O-]
EC numbers: 1.3.1.93 (very-long-chain enoyl-CoA reductase)

The same reaction in each source database:
- MetaCyc RXN-13445: (2E,7Z,10Z,13Z,16Z,19Z)-docosahexaenoyl-CoA + a reduced two electron carrier => (7Z,10Z,13Z,16Z,19Z)-docosapentaenoyl-CoA + an oxidized electron carrier
- ModelSEED rxn46338: Donor-H2 + docosapentaenoyl-2-enoyl-CoA = (7Z,10Z,13Z,16Z,19Z)-Docosapentaenoyl-CoA + Acceptor
